Data on one enzyme class from the literature (BRENDA)

Dickert, S.; Pierik, A.J.; Buckel, W. Molecular characterization of phenyllactate dehydratase and its initiator from Clostridium sporogenes (2002), Mol. Microbiol., 44, 49-60.
Organisms: Clostridium sporogenes
Subunits: heterotrimer (alpha, beta, gamma, 1 * 46000, 1 * 43000, 1 * 40000, the 46000 kDa subunit A mediates CoA-transfer to phenyllactate, subunits BC mediate dehydration of phenyllactyl-CoA to cinnamoyl-CoA)
Molecular weight: 40000 Da (alpha, beta, gamma, 1 * 46000, 1 * 43000, 1 * 40000, the 46000 kDa subunit A mediates CoA-transfer to phenyllactate, subunits BC mediate dehydration of phenyllactyl-CoA to cinnamoyl-CoA); 43000 Da (alpha, beta, gamma, 1 * 46000, 1 * 43000, 1 * 40000, the 46000 kDa subunit A mediates CoA-transfer to phenyllactate, subunits BC mediate dehydration of phenyllactyl-CoA to cinnamoyl-CoA); 46000 Da (alpha, beta, gamma, 1 * 46000, 1 * 43000, 1 * 40000, the 46000 kDa subunit A mediates CoA-transfer to phenyllactate, subunits BC mediate dehydration of phenyllactyl-CoA to cinnamoyl-CoA)

Enzyme: EC 2.8.3.17: 3-(aryl)acryloyl-CoA:(R)-3-(aryl)lactate CoA-transferase.
BRENDA pathways: phenylalanine metabolism; tryptophan metabolism; tyrosine metabolism
KEGG pathways: Biosynthesis of secondary metabolites; Tropane, piperidine and pyridine alkaloid biosynthesis
MetaCyc pathways: 4-hydroxybenzoate biosynthesis I (eukaryotes); L-phenylalanine degradation VI (reductive Stickland reaction); L-tryptophan degradation XIII (reductive Stickland reaction); L-tyrosine degradation V (reductive Stickland reaction)